WNT ligand biogenesis and trafficking

Organism: Homo sapiens
Source: Reactome R-HSA-3238698

19 WNT proteins have been identified in human cells. The WNTs are members of a conserved metazoan family of secreted morphogens that activate several signaling pathways in the responding cell: the canonical (beta-catenin) WNT signaling cascade and several non-canonical pathways, including the planar cell polarity (PCP), the regulation of intracellular calcium signaling and activation of JNK kinases. WNT proteins exist in a gradient outside the secreting cell and are able to act over both short and long ranges to promote proliferation, changes in cell migration and polarity and tissue homeostasis, among others (reviewed in Saito-Diaz et al, 2012; Willert and Nusse, 2012).
The WNTs are ~40kDa proteins with 23 conserved cysteine residues in the N-terminal that may form intramolecular disulphide bonds. They also contain an N-terminal signal sequence and a number of N-linked glycosylation sites (Janda et al, 2012). In addition to being glycosylated, WNTs are also lipid-modified in the endoplasmic reticulum by a WNT-specific O-acyl-transferase, Porcupine (PORCN), contributing to their characteristic hydrophobicity. PORCN-dependent palmitoylation is required for the secretion of WNT as well as its signaling activity, as either depletion of PORCN or mutation of the conserved serine acylation site results in the intracellular accumulation of WNT ligand (Takada et al, 2006; Barrott et al, 2011; Biechele et al, 2011; reviewed in Willert and Nusse, 2012).
Secretion of WNT requires a number of other dedicated factors including the sorting receptor Wntless (WLS) (also knownas Evi, Sprinter, and GPR177), which binds WNT and escorts it to the cell surface (Banziger et al, 2006; Bartscherer et al, 2006; Goodman et al, 2006). A WNT-specific retromer containing SNX3 is subsequently required for the recycling of WLS back to the Golgi (reviewed in Herr et al, 2012; Johannes and Wunder, 2011). Once at the cell surface, WNT makes extensive contacts with components of the extracellular matrix such as heparan sulphate proteoglycans (HSPGs) and may be bound by any of a number of regulatory proteins, including WIFs and SFRPs. The diffusion of the WNT ligand may be aided by its packing either into WNT multimers, exosomes or onto lipoprotein particles to shield the hydrophobic lipid adducts from the aqueous extracellular environment (Gross et al, 2012; Luga et al, 2012, Korkut et al, 2009; reviewed in Willert and Nusse, 2012).
Evidence (PubMed): 21725318, 23260141, 22796206, 23256519, 21768372, 16678096, 19837038, 17108000, 22952392, 16678095, 22653731, 17141155, 21554866, 22983114

Part of: Signaling by WNT

Steps in order:

Reaction 1: N-linked glycosylation of WNTs
unglycosylated WNTs => N-glycosylated WNTs
Takes place in: endoplasmic reticulum lumen
All WNT ligands are predicted to be highly glycosylated. By similarity with WNT ligands in mouse, human WNTs are believed to undergo N-linked glycosylation at multiple asparagine residues and this glycosylation is critical for their secretion (Smolich et al, 1993; Willert et al, 2003, Komekado et al, 2006; Kurayoshi et al, 2007). The mechanism of N-linked glycosylation is not shown here. For a more detailed description, please refer to pathway "Asparagine N-linked glycosylation".
Where:
  unglycosylated WNTs = any of WNT1, WNT3, WNT3A, WNT4, WNT5A(36-380), WNT5B, WNT6, WNT7A, WNT7B, WNT2, WNT2B(1-391), WNT8A, WNT8B, WNT9A, WNT9B, WNT10A, WNT10B, WNT11, WNT16
  N-glycosylated WNTs = any of N4GlycoAsn-WNT1, N4GlycoAsn-WNT3, N4GlycoAsn-WNT3A, N4GlycoAsn-WNT4, N-glycosyl WNT5A, N4GlycoAsn-WNT5B, N4GlycoAsn-WNT6, N4GlycoAsn-WNT7A, N4GlycoAsn-WNT7B, N4GlycoAsn-WNT2, N-glycoysl WNT2B, N4GlycoAsn-WNT8B, N4GlycoAsn-WNT8A, N4GlycoAsn-WNT9A, N4GlycoAsn-WNT9B, N4GlycoAsn-WNT10A, N4GlycoAsn-WNT10B, N4GlycoAsn-WNT11, N4GlycoAsn-WNT16
  N4GlycoAsn-WNT1: with N4-glycosyl-L-asparagine
  N4GlycoAsn-WNT3: with N4-glycosyl-L-asparagine
  N4GlycoAsn-WNT3A: with N4-glycosyl-L-asparagine
  N4GlycoAsn-WNT4: with N4-glycosyl-L-asparagine
  N-glycosyl WNT5A: with N4-glycosyl-L-asparagine
  N4GlycoAsn-WNT5B: with N4-glycosyl-L-asparagine
  N4GlycoAsn-WNT6: with N4-glycosyl-L-asparagine
  N4GlycoAsn-WNT7A: with N4-glycosyl-L-asparagine
  N4GlycoAsn-WNT7B: with N4-glycosyl-L-asparagine
  N4GlycoAsn-WNT2: with N4-glycosyl-L-asparagine
  N-glycoysl WNT2B: with N4-glycosyl-L-asparagine
  N4GlycoAsn-WNT8B: with N4-glycosyl-L-asparagine
  N4GlycoAsn-WNT8A: with N4-glycosyl-L-asparagine
  N4GlycoAsn-WNT9A: with N4-glycosyl-L-asparagine
  N4GlycoAsn-WNT9B: with N4-glycosyl-L-asparagine
  N4GlycoAsn-WNT10A: with N4-glycosyl-L-asparagine
  N4GlycoAsn-WNT10B: with N4-glycosyl-L-asparagine
  N4GlycoAsn-WNT11: with N4-glycosyl-L-asparagine
  N4GlycoAsn-WNT16: with N4-glycosyl-L-asparagine
Evidence (PubMed): 17117926, 12717451, 8167409, 17397399, 22108505
Followed by: step 2

Reaction 2: PORCN palmitoleoylates N-glycosyl WNTs
N-glycosylated WNTs + palmitoleoyl-CoA => palmitoleyl-N-glycosylated WNTs + CoA-SH
Takes place in: endoplasmic reticulum lumen
Catalyst: PORCN [endoplasmic reticulum membrane], obsolete O-acyltransferase activity (EC 2.3.1)
All WNT proteins except Drosophila WntD are lipid modified. Lipid modifications contribute to the hydrophobicity and poor solubility of all known WNT ligands with the exception of Drosophila WntD. Acylation is required for their secretion from the cell and their ability to bind to FRZ receptors (reviewed in MacDonald et al, 2009; Takada et al, 2006; Janda et al, 2012; Herr and Basler, 2012; Ching et al, 2008). Although an initial study suggested that conserved Cys77 in mouse Wnt3a was palmitoylated (Willert et al, 2003), further work showed that mutation of this residue had minimal effect on WNT secretion (Komekado et al, 2007). In contrast, addition of palmitoleic acid to mWnt3a Ser209 is essential for WNT secretion, and mutant S209A is largely retained in the ER (Takada et al, 2006; Galli and Burrus, 2011). This serine residue is conserved at this position in all known WNTs with the exception of Drosophila WntD (Ching et al, 2008; Herr and Basler, 2012). A recent crystal structure of Xenopus WNT8 in complex with a Frizzled cysteine-rich-domain shows a single lipid modification on the conserved serine residue, while the conserved cysteine participates in a disulphide bond (Janda et al, 2012). In addition to being required for secretion, the lipid at S209 also makes direct contact with a groove in the Frizzled receptor and is thus essential for binding (Janda et al, 2012).
Porcupine is a conserved multi-pass transmembrane ER protein that has an O-acyl-transferase domain (van den Heuvel et al, 1993; Kadowaki et al, 1996; Hofmann, 2000). First identified in Drosophila, Porcupine is a WNT-specific modulator that is required for Wingless processing and secretion (Kadowaki et al, 1996). In porcn-deficient cells, Wg and WNT3A have decreased palmitoylation at S209 and accumulate in the ER (Takada et al, 2006), and mutations in PORCN eliminate all WNT signalling and cause embryonic lethality in mice (Barrott et al, 2011; Biechele et al, 2011). Recent studies show that PORCN is required for activity of all human WNT ligands (Proffitt et al, 2012; Najdi et al, 2012).
Where:
  palmitoleyl-N-glycosylated WNTs = any of N4GlycoAsn-PalmS WNT1, N4GlycoAsn-PalmS WNT3, N4GlycoAsn-PalmS WNT3A, N4GlycoAsn-PalmS WNT4, palmitoleyl-N-glycosyl WNT5A, N4GlycoAsn-PalmS WNT5B, N4GlycoAsn-PalmS WNT6, N4GlycoAsn-PalmS WNT7A, N4GlycoAsn-PalmS WNT7B, N4GlycoAsn-PalmS WNT2, palmitoleyl-N-glycoysl WNT2B, N4GlycoAsn-PalmS WNT8A, N4GlycoAsn-PalmS WNT8B, N4GlycoAsn-PalmS WNT9A, N4GlycoAsn-PalmS WNT9B, N4GlycoAsn-PalmS WNT10A, N4GlycoAsn-PalmS WNT10B, N4GlycoAsn-PalmS WNT11, N4GlycoAsn-PalmS WNT16
  N4GlycoAsn-PalmS WNT1: with N4-glycosyl-L-asparagine, O-palmitoleyl-L-serine at 224
  N4GlycoAsn-PalmS WNT3: with N4-glycosyl-L-asparagine, O-palmitoleyl-L-serine at 212
  N4GlycoAsn-PalmS WNT3A: with N4-glycosyl-L-asparagine, O-palmitoleyl-L-serine at 209
  N4GlycoAsn-PalmS WNT4: with N4-glycosyl-L-asparagine, O-palmitoleyl-L-serine at 212
  palmitoleyl-N-glycosyl WNT5A: with N4-glycosyl-L-asparagine, O-palmitoleyl-L-serine at 244
  N4GlycoAsn-PalmS WNT5B: with N4-glycosyl-L-asparagine, O-palmitoleyl-L-serine at 223
  N4GlycoAsn-PalmS WNT6: with N4-glycosyl-L-asparagine, O-palmitoleyl-L-serine at 228
  N4GlycoAsn-PalmS WNT7A: with N4-glycosyl-L-asparagine, O-palmitoleyl-L-serine at 206
  N4GlycoAsn-PalmS WNT7B: with N4-glycosyl-L-asparagine, O-palmitoleyl-L-serine at 206
  N4GlycoAsn-PalmS WNT2: with N4-glycosyl-L-asparagine, O-palmitoleyl-L-serine at 212
  palmitoleyl-N-glycoysl WNT2B: with N4-glycosyl-L-asparagine, O-palmitoleyl-L-serine at 243
  N4GlycoAsn-PalmS WNT8A: with N4-glycosyl-L-asparagine, O-palmitoleyl-L-serine at 186
  N4GlycoAsn-PalmS WNT8B: with N4-glycosyl-L-asparagine, O-palmitoleyl-L-serine at 186
  N4GlycoAsn-PalmS WNT9A: with N4-glycosyl-L-asparagine, O-palmitoleyl-L-serine at 221
  N4GlycoAsn-PalmS WNT9B: with N4-glycosyl-L-asparagine, O-palmitoleyl-L-serine at 216
  N4GlycoAsn-PalmS WNT10A: with N4-glycosyl-L-asparagine, O-palmitoleyl-L-serine at 268
  N4GlycoAsn-PalmS WNT10B: with N4-glycosyl-L-asparagine, O-palmitoleyl-L-serine at 253
  N4GlycoAsn-PalmS WNT11: with N4-glycosyl-L-asparagine, O-palmitoleyl-L-serine at 215
  N4GlycoAsn-PalmS WNT16: with N4-glycosyl-L-asparagine, O-palmitoleyl-L-serine at 227
  CoA-SH = coenzyme A(4-)
Evidence (PubMed): 22784633, 21768372, 8985181, 19619488, 22888000, 8262072, 12717451, 18430724, 10694878, 22046319, 22653731, 17141155, 21554866, 17397399, 22108505
Followed by: step 3

Reaction 3: WNT ligands traffic to the Golgi
palmitoleyl-N-glycosylated WNTs [endoplasmic reticulum lumen] => palmitoleyl-N-glycosylated WNTs [Golgi lumen]
Activated by: TMED5 [endoplasmic reticulum membrane]
This black box event represents the non-WNT-specific ER-to-Golgi trafficking step of protein secretion (reviewed in Dancourt and Barlowe, 2010; Lippincott Schwatz et al, 2000; for more details, please refer to the pathway "ER to Golgi transport"). Two recent screens in Drosophila have identified members of the p24 family as WNT-specific regulators of ER-to-Golgi transport, although the details have not been elucidated (Port et al, 2011; Buechling et al, 2011; reviewed in Strating and Martens, 2009). Depletion of the Drosophila p24 protein Opossum causes accumulation of WNT ligand in the ER, suggesting a role for Opm in ER-to-Golgi transport of WNTs. WNT-dependent reporter activity was reduced in HEK293 cells that were depleted for the human p24 homologue TMED5, supporting a conserved role for these proteins in WNT signaling (Buechling et al, 2011; reviewed in Palmer et al, 2012).
Evidence (PubMed): 20533886, 22094269, 22094272, 11031247, 21886182, 19566487
Followed by: step 4

Reaction 4: WLS binds WNT ligands in the Golgi
WLS [Golgi membrane] + palmitoleyl-N-glycosylated WNTs [Golgi lumen] => WLS:WNT [Golgi membrane]
Wntless (WLS) (Evi/Sprinter/GPR177) is a conserved transmembrane protein that is required for the secretion of WNT ligands from the cell (Bänzinger et al, 2006; Bartscherer et al, 2006; Goodman et al, 2006). Notably, WLS is not required for the secretion of Hedgehog, another acylated signaling molecule, and wls-mutants phenocopy wg/wnt mutants (Bänziger et al, 2006; Bartscherer et al, 2006; Goodman et al, 2006), supporting the notion that WLS is a dedicated WNT pathway member. WLS binds directly to WNT ligands in the Golgi in a WNT-acylation dependent manner, as the interaction is abrogated by mutation of either PORCN or the conserved Ser209 residue (Coombs et al, 2010; Herr and Basler, 2012). WLS is thought to contain a lipocalin-family fold (Coombs et al, 2010), a lipid-interacting domain, which may play a role in binding to the lipid adduct on WNT.
Where:
  WLS:WNT = complex of WLS, palmitoleyl-N-glycosylated WNTs
Evidence (PubMed): 17108000, 20826466, 16678095, 16678096, 22108505
Followed by: step 5

Reaction 5: WNT ligands traffic to the plasma membrane
WLS:WNT [Golgi membrane] => WLS:WNT [plasma membrane]
WLS accompanies WNT through the secretory pathway to the cell surface, where the ligand is released into the extracellular space (Bänziger et al, 2006; Bartscherer et al, 2006; Goodman et al, 2006).
Evidence (PubMed): 17108000, 16678095, 16678096
Followed by: step 11, step 6

Reaction 6: secretion of WNT ligands
WLS:WNT [plasma membrane] => WLS [plasma membrane] + WNTs [extracellular region]
Vacuolar acidification is required but not sufficient for the release of WNT ligands from WLS at the cell surface. V-ATPase inhibitors cause the accumulation of WLS-WNT complexes both within the cell and at the plasma membrane (Coombs et al, 2010).
Once in the extracellular space, the lipid-modified WNT ligand must be shielded to allow the morphogen to diffuse away from the plasma membrane. Possible mechanisms include interaction with HSPGs, exosomes, multimerization or incorporation into lipoprotein particles (reviewed in Eaton, 2006; Port and Basler, 2010).
Where:
  WNTs = any of N4GlycoAsn-PalmS WNT10A, N4GlycoAsn-PalmS WNT10B, N4GlycoAsn-PalmS WNT11, N4GlycoAsn-PalmS WNT16, N4GlycoAsn-PalmS WNT2, N4GlycoAsn-PalmS WNT3, N4GlycoAsn-PalmS WNT3A, N4GlycoAsn-PalmS WNT4, N4GlycoAsn-PalmS WNT5B, N4GlycoAsn-PalmS WNT6, N4GlycoAsn-PalmS WNT7A, N4GlycoAsn-PalmS WNT7B, N4GlycoAsn-PalmS WNT8A, N4GlycoAsn-PalmS WNT8B, N4GlycoAsn-PalmS WNT9A, N4GlycoAsn-PalmS WNT9B, palmitoleyl-N-glycoysl WNT2B, N4GlycoAsn-PalmS WNT1, palmitoleyl-N-glycosyl WNT5A
Evidence (PubMed): 20826466, 20477987, 16364628
Followed by: step 7
Leads on, in another pathway, to: RYK binds WNT5A and VANGL2 (in PCP/CE pathway); WNT5A binds ROR2 and VANGL2 (in PCP/CE pathway); WNT5A and WNT11 bind FZD receptors to initiate Ca2+ signaling (in Ca2+ pathway); WNT5A binding to FZD promotes PRICKLE1 degradation (in Asymmetric localization of PCP proteins); WNT5A binds FZD and ROR receptors (in WNT5A-dependent internalization of FZD2, FZD5 and ROR2); Canonical WNT signaling through the atypical receptor RYK (in TCF dependent signaling in response to WNT); WNT5 binds FZD7 (in WNT5:FZD7-mediated leishmania damping); WNTs bind the FZD receptor to initiate PCP pathway (in PCP/CE pathway); WNT binds to FZD and LRP5/6 (in TCF dependent signaling in response to WNT); sFRP binds WNT3A and inhibits WNT:FZD binding (in Negative regulation of TCF-dependent signaling by WNT ligand antagonists); WNT5A binds FZD4 (in WNT5A-dependent internalization of FZD4); WIF1 binds WNTs (in Negative regulation of TCF-dependent signaling by WNT ligand antagonists)

Reaction 7: WLS is endocytosed to the early endosome
WLS [plasma membrane] => WLS [early endosome membrane]
WLS endocytosis is a clathrin-dependent process. In Drosophila cells, internalization of WLS has been shown to depend on clathrin, AP-2, dynamin, Rab5 and HRS (Belenkaya et al, 2006; Port et al, 2008), while in HeLa cells, WLS colocalizes with endogenous AP-2, and depletion of AP-2 increases WLS levels at the cell surface (Yang et al, 2008). A recent study identified a conserved YEGL endocytosis motif in the third intracellular loop of WLS that is required for its clathrin- and dynamin-dependent internalization (Gasnereau et al, 2011).
Evidence (PubMed): 22027831, 18160348, 18193032, 18160347
Followed by: step 8

Reaction 8: Retromer associates with WLS
VPS35:VPS29:VPS26 [cytosol] + SNX3 [cytosol] + WLS [early endosome membrane] => WLS:retromer [early endosome membrane]
Retromer is a conserved multi-protein complex that is required for retrograde transport of transmembrane proteins. It was initially characterized in yeast as a pentameric complex required for the recycling of the transmembrane receptor VPS10 to the trans-Golgi, and was subsequently shown to be conserved in flies, worms and humans. In humans, retromer consists of a cargo-recognition subcomplex made up of VPS35, VPS26 and VPS29 and a membrane-targeting subcomplex containing a heterodimer of SNX proteins (SNX1 or 2 paired with SNX5 or 6). The SNX proteins contain a BAR domain that is believed to promote membrane curvature, and SNX-BAR proteins are thought to aid in the formation of endosomal membrane tubules into which cargo is loaded (reviewed in Pfeffer, 2001; Seaman, 2012).
Retromer is required for the recycling of WLS to the Golgi to allow further rounds of WNT-ligand delivery to the plasma membrane (Coudreuse et al 2006; Belenkaya et al 2008; Port et al, 2008). In the absence of essential retromer component VPS35 or VPS26, WLS is diverted to the MVB and degraded, and WNT ligand accumulates inside the cell; overexpression of WLS is sufficient to rescue the vps35 defect in WNT signaling (Belenkaya et al, 2006; Franch-Marro et al, 2008). WLS and retromer colocalize on endosomal structures and WLS and VPS35 co-precipitate in pull down studies (Belenkaya et al, 2006; Port et al, 2008; Franch-Marro et al, 2008).
Several recent studies have suggested that WLS recycling depends on a WNT-specific retromer in which the SNX-BAR proteins of the classic complex are replaced by SNX3 (Zhang et al, 2011; Harterink et al, 2011; reviewed in Johannes and Wunder, 2011). Unlike SNX1/2/5/6, SNX3 does not contain a BAR domain, and WLS is suggested to accumulate in endocytic vesicles rather than in the tubular structures of the 'classic' retromer (Harterink et al, 2011; Zhang et al, 2011). SNX3 is recruited from the cytosol to the early endosome through the interaction of its PX domain with PIP3 in the membrane. Mutation of critical residues in the PX domain abolish the interaction with PIP3 and ablate endsomal recruitment of SNX3 (Xu et al, 2001; Zhang at al, 2011; Harterink et al, 2011). SNX3 has been shown to co-immunoprecipitate with VPS35 and VPS26, and some studies have also shown a direct interaction between SNX3 and WLS (Zhang et al, 2011; Harterink et al, 2011).
Where:
  VPS35:VPS29:VPS26 = complex of VPS26A, VPS35, VPS29
  WLS:retromer = complex of VPS35:VPS29:VPS26, SNX3, WLS
Evidence (PubMed): 21725318, 21725319, 18160348, 16645052, 22041890, 23148298, 18193037, 11433298, 18193032, 11231171
Followed by: step 9

Reaction 9: Retromer recycles WLS to the Golgi
WLS:retromer [early endosome membrane] => WLS:retromer [Golgi membrane]
Retromer is believed to escort WLS from the early endosome back to the Golgi for subsequent rounds of WNT secretion (reviewed in Johannes and Wunder, 2011; Willert and Nusse, 2012 ).
Evidence (PubMed): 21725318, 22952392
Followed by: step 10

Reaction 10: WLS dissociates from retromer
WLS:retromer [Golgi membrane] => VPS35:VPS29:VPS26 [cytosol] + WLS [Golgi membrane] + SNX3 [cytosol]
Although the role of retromer in delivering WLS back to the Golgi is reasonably well established (reviewed in Johannes and Wunder, 2011; Willert and Nusse, 2012), the details of how the complex is disassembled at the TGN remain to be determined.
Evidence (PubMed): 21725318, 22952392

Reaction 11: WLS:WNT complex is internalized for maturation into exosomes
WLS:WNT [plasma membrane] => WLS:WNT [multivesicular body, internal vesicle]
Fractionation of extracellular WNT activity shows that between 12-40% of secreted WNT ligand is present on exosomal vesicles (Gross et al, 2012; Beckett et al, 2013). Exosomes are 40 - 100 nm microvesicles of endocytic origin with established roles in cell-cell communication. They are produced by multivesicular bodies (MVBs) and directed to the plasma membrane for secretion (reviewed in Simons and Raposo, 2009). WNT secretion in the exosomal fraction is dependent on WLS/EVI/SPR in both human and Drosophila cells (Gross et al, 2012; Beckett et al, 2013). While exosomes have been shown to be required for presynaptic release of EVI and Wg at Drosophila neuromuscular junctions, there is conflicting evidence about whether they play a role in the formation of a Wg gradient at the Drosophila imaginal disc (Korkut et al, 2009; Gross et al, 2012; Beckett et al, 2013). Exosomal WNT fractions co-purify with TSG101 and other components of the ESCRT machinery, and knockdown of ESCRT 0 components reduces the levels of WNT3A and the signaling activity of the exosomal fractions (Gross et al, 2012; Beckett et al, 2013).
Evidence (PubMed): 23260141, 19442504, 19837038, 22983114
Followed by: step 12

Reaction 12: WNTs are secreted in exosomes
WLS:WNT [multivesicular body, internal vesicle] => WLS:WNT [extracellular exosome]
Exsomes have been shown to be involved in secretion of WNTs from HEK293 cells as well as from the human colon cancer cell line Caco2 (Gross et al, 2012). In addition, exosomes from cancer-associated fibroblasts have been shown to promote autocrine PCP signaling and protrusive activity and motility in breast cancer cells (Korkut et al, 2009).
Evidence (PubMed): 19837038, 22983114

Participating genes (26): PORCN, SNX3, TMED5, VPS26A, VPS29, VPS35, WLS, WNT1, WNT10A, WNT10B, WNT11, WNT16, WNT2, WNT2B, WNT3, WNT3A, WNT4, WNT5A, WNT5B, WNT6, WNT7A, WNT7B, WNT8A, WNT8B, WNT9A, WNT9B